Participants:
- (4Z,15Z)-bilirubin IXalpha [bilirubin(2−)]: CHEBI:57977; formula C33H34N4O6, charge -2; SMILES C=CC1=C(C)/C(=C/c2[nH]c(Cc3[nH]c(/C=C4\NC(=O)C(C)=C4C=C)c(C)c3CCC(=O)[O-])c(CCC(=O)[O-])c2C)NC1=O
- UDP-alpha-D-glucuronate [UDP-α-D-glucuronate(3−)]: CHEBI:58052; formula C15H19N2O18P2, charge -3; SMILES O=C([O-])[C@H]1O[C@H](OP(=O)([O-])OP(=O)([O-])OC[C@H]2O[C@@H](n3ccc(=O)[nH]c3=O)[C@H](O)[C@@H]2O)[C@H](O)[C@@H](O)[C@@H]1O
- (4Z,15Z)-bilirubin IXalpha C12-beta-D-glucuronoside [(4Z,15Z)-bilirubin IXα C12-β-D-glucuronoside(2−)]: CHEBI:229705; formula C39H42N4O12, charge -2; SMILES C=CC1=C(C)/C(=C/c2[nH]c(Cc3[nH]c(/C=C4\NC(=O)C(C)=C4C=C)c(C)c3CCC(=O)[O-])c(CCC(=O)O[C@@H]3O[C@H](C(=O)[O-])[C@@H](O)[C@H](O)[C@H]3O)c2C)NC1=O
- UDP [UDP(3−)]: CHEBI:58223; formula C9H11N2O12P2, charge -3; SMILES O=c1ccn([C@@H]2O[C@H](COP(=O)([O-])OP(=O)([O-])[O-])[C@@H](O)[C@H]2O)c(=O)[nH]1
Reaction SMILES (left to right): C=CC1=C(C)/C(=C/C2=C(C)C(CCC(=O)[O-])=C(CC3=C(CCC(=O)[O-])C(C)=C(/C=C4\NC(=O)C(C)=C4C=C)N3)N2)NC1=O.O=C1C=CN([C@@H]2O[C@H](COP(=O)([O-])OP(=O)([O-])O[C@H]3O[C@H](C(=O)[O-])[C@@H](O)[C@H](O)[C@H]3O)[C@@H](O)[C@H]2O)C(=O)N1>>C=CC1=C(C)/C(=C/C2=C(C)C(CCC(=O)O[C@@H]3O[C@H](C(=O)[O-])[C@@H](O)[C@H](O)[C@H]3O)=C(CC3=C(CCC(=O)[O-])C(C)=C(/C=C4\NC(=O)C(C)=C4C=C)N3)N2)NC1=O.O=C1C=CN([C@@H]2O[C@H](COP(=O)([O-])OP(=O)([O-])[O-])[C@@H](O)[C@H]2O)C(=O)N1
Status: approved, chemically balanced.

Enzymes curated in Swiss-Prot (3 proteins, 3 organisms):
- Homo sapiens (Human): UGT1A1, UDP-glucuronosyltransferase 1A1 (P22309; physiological direction left-to-right; experimental; PMID:24525562)
- Mus musculus (Mouse): Ugt1a1, UDP-glucuronosyltransferase 1A1 (Q63886; physiological direction left-to-right; by similarity)
- Rattus norvegicus (Rat): Ugt1a1, UDP-glucuronosyltransferase 1A1 (Q64550; physiological direction left-to-right; by similarity)

Literature: PMID:7945246, PMID:24525562, PMID:20668247, PMID:1898728

These participants make up RHEA:75099: (4Z,15Z)-bilirubin IXalpha + UDP-alpha-D-glucuronate = (4Z,15Z)-bilirubin IXalpha C12-beta-D-glucuronoside + UDP
Gene Ontology function: GO:0015020 glucuronosyltransferase activity
Cross-references: MetaCyc RXN-19359
Specific form of: glucuronate acceptor + UDP-alpha-D-glucuronate = acceptor beta-D-glucuronoside + UDP + H(+) (RHEA:21032)
